MNXR147344: asparaginase

Reaction: L-asparagine + H(+) + hydroxylamine = NH4(+) + N-hydroxy-L-aspartic 1-amide
Mass and charge balanced.
Compounds:
- L-asparagine (MNXM1107821; chebi:58048), C4H8N2O3, charge 0, SMILES NC(=O)C[C@H]([NH3+])C(=O)[O-]
- H(+) (MNXM1; mnx:PROTON), H, charge 1, SMILES [H+]
- hydroxylamine (MNXM730229; chebi:15429), H3NO, charge 0, SMILES [H]ON([H])[H]
- NH4(+) (MNXM729302; chebi:28938), H4N, charge 1, SMILES [H][N+]([H])([H])[H]
- N-hydroxy-L-aspartic 1-amide (MNXM736285; chebi:16316), C4H8N2O4, charge 0, SMILES N[C@@H](CC(=O)O)C(=O)NO
EC numbers: 3.5.1.1 (asparaginase)

The same reaction in each source database:
- SABIO-RK 1658: L-Asparagine + Hydroxylamine = NH3 + L-Aspartylhydroxamate
